Carm1: innate immunity interactions
Curated in InnateDB. Organism: Mus musculus.

- Methylation reaction involving PIAS1 and Carm1 (methylation reaction; Carm1 as enzyme, PIAS1 as enzyme target). enzymatic study, PMID 19136629